Curated chemical-gene interactions, Comparative Toxicogenomics Database
Organism: Mus musculus

Effects on cell and tissue processes:
- the compound inhibits the reaction [ASAH2 protein inhibits the reaction [[Galactosamine co-treated with TNF protein] results in increased apoptotic process]], in Hepatocytes (PMID 15946935)
- [the compound results in decreased sphingosine-1-phosphate receptor signaling pathway] which results in decreased susceptibility to cobaltous chloride, in Brain (PMID 23043544)
- [the compound results in decreased sphingosine-1-phosphate receptor signaling pathway] which results in decreased susceptibility to Fingolimod Hydrochloride, in Brain (PMID 23043544)
- [the compound results in decreased sphingosine-1-phosphate receptor signaling pathway] which results in decreased susceptibility to Oxygen deficiency, in Brain (PMID 23043544)

Compound: N,N-dimethylsphingosine (MeSH C061800)
